EC 5.5.1.35: (+)-cis,cis-nepetalactol synthase

Reaction catalysed:
- (S)-8-oxocitronellyl enol = cis-cis-nepetalactol
Comments:
- The enzyme, characterized from the plant Nepeta mussinii, binds an NAD(+) cofactor.
- The product is a precursor of (+)-cis,cis-nepetalactone, one of the stereoisomers responsible for the psychoactive effects catnip has on cats.
Class: Isomerases (EC 5.-.-.-) > Intramolecular lyases (EC 5.5.-.-) > Intramolecular lyases (EC 5.5.1.-)
Rhea reactions: (S)-8-oxocitronellyl enol = cis-cis-nepetalactol (RHEA:61420)

Swiss-Prot proteins (1 in 1 organisms):
- Nepeta racemosa (Catmint) (Raceme catnip): NEPS3 (A0A3Q8GLE8)
